uncharacterized protein
KEGG ortholog K07076

Functional classification
  KEGG Orthology (KO) > Not Included in Pathway or Brite > Poorly characterized > Function unknown

Genes in model organisms
  Pseudomonas aeruginosa PAO1: PA1406

Cross-references
  COG: COG1708
